A compound

Properties
Formula: C29H44N11O16P2R2

Reactions
NAD+ + Peptide diphthamide <=> Nicotinamide + this compound (R04074, EC 2.4.2.36)

The compound described above: Peptide N-(ADP-D-ribosyl)diphthamide
KEGG compound C04339
Also called: EF-2 N-(ADP-D-ribosyl)diphthamide; Elongation factor 2 N-(ADP-D-ribosyl)diphthamide

Comment
Generic compound in reaction hierarchy
Elongation factor 2 inactivated by diphtheria toxin

Cross-references
PubChem: 6990
